GBP7 (Homo sapiens): relations recorded in Comparative Toxicogenomics Database

GBP7 is affected by N-Nitrosopyrrolidine [PMID 32234424]; O-methyleugenol [PMID 32234424]; S-(1,2-dichlorovinyl)-L-cysteine [PMID 35811015]; aflatoxin B1 [PMID 22100608, 27153756]; benzo[a]pyrene [PMID 19770486, 21569818, 22316170, 22610609, 32234424]; cadmium atom [PMID 35301059]; lipopolysaccharide [PMID 22687549, 25890327, 35811015]; perfluorononanoic acid [PMID 32588087]; perfluorooctane-1-sulfonic acid [PMID 32588087, 36864359]; valproic acid [PMID 29154799].